G protein-coupled receptor 139
KEGG ortholog K08428
Symbol: GPR139

## Functional classification
- KEGG Orthology (KO) > Brite Hierarchies > Protein families: signaling and cellular processes > G protein-coupled receptors
- G protein-coupled receptors > Rhodopsin family > Others > L-Tryptophan and L-Phenylalanine

## Genes in model organisms
- Homo sapiens (human): GPR139
- Mus musculus (house mouse): Gpr139
- Rattus norvegicus (rat): Gpr139
- Danio rerio (zebrafish): gpr139

## References
- Matsuo A et al. Molecular cloning and characterization of a novel Gq-coupled orphan receptor GPRg1 exclusively expressed in the central nervous system. Biochem Biophys Res Commun 331:363-9 (2005) doi:10.1016/j.bbrc.2005.03.174
